Pathway figure: MGluR5 signalling pathway
Paper: Pu-erh Tea Protects the Nervous System by Inhibiting the Expression of Metabotropic Glutamate Receptor 5. Chunjie Li, et al. Mol Neurobiol. 2017;54(7):5286-5299. PMC5533841, F1
Candidate Homo sapiens genes, from OCR of the figure and alias matching: PLCB1, PRKD3, GNA14, PLCZ1, GNAQ, GRM5, PLCD3, PLCE1, PLCB2, PRKCA, PRKCI, PRKCD, PRKCE, PLCD4, PRKCB, PRKCZ, GNA15, PLCG1, PLCB3, PLCB4, PLCD1, PLCG2, PRKCQ, GNA11, PRKCG, PRKCH

Caption: Schematic of mGluR5 signalling pathway
